thymoquinone (part 1 of 2)
Homo sapiens, Comparative Toxicogenomics Database, MeSH C003466

Thymoquinone results in decreased expression of protein:
- ATG12, ATG5, ATG7, BID, CD44, MKI67, NANOG, NES, POU5F1 (PMID 31298468)
- CCNB1, CCND3, CDH2, CDK2, MMP2, MMP9, WNT3A (PMID 32112862)
- BIRC5, CCND1, MDM2 (PMID 31433961)
- SNAI1, TWIST1, VIM (PMID 27060453)
- BCL2L1, CASP12 (PMID 29981725)
- SNAI2, ZEB1 (PMID 35774120)
- ADAM17 (PMID 36558177)
- BAD (PMID 34173702)
- BCL2 (PMID 21609759)
- CCND2 (PMID 34627931)

Thymoquinone results in increased expression of protein:
- AIFM1, ATF4, ATF6, DDIT3, EIF2AK3, ERN1, HSPA5 (PMID 29981725)
- BAX, CYCS (PMID 31433961)
- TIMP1, TIMP2 (PMID 27060453)
- CDH1 (PMID 32112862)
- HMOX1 (PMID 24355171)
- PPARG (PMID 27688165)
- TP53 (PMID 21609759)

Thymoquinone results in decreased phosphorylation of protein:
- AKT1, MTOR (PMID 31298468)
- JAK2, STAT3 (PMID 34627931)
- MAPK1, MAPK3 (PMID 27060453)
- GSK3B (PMID 32112862)
- SRC (PMID 31433961)

Thymoquinone results in decreased expression of mRNA:
- CCND1, CTNNB1, HNF1A, LEF1, MET, MMP7, MYC (PMID 32112862)

Thymoquinone results in increased expression of mRNA:
- ATF4, ATF6, DDIT3, ERN1, HSPA5 (PMID 29981725)
- HMOX1 (PMID 24355171)

Thymoquinone results in increased cleavage of protein:
- CASP7, CASP9, PARP1 (PMID 29981725)
- CASP3 (PMID 31298468)

Thymoquinone results in increased expression of protein modified form:
- CASP3, CASP7, CASP9, PARP1 (PMID 31433961)

Thymoquinone results in increased phosphorylation of protein:
- MAPK1, MAPK3 (PMID 34173702)
- H2AX (PMID 31298468)

Thymoquinone results in increased lipidation of protein:
- MAP1LC3A (PMID 31298468)

Thymoquinone affects the activity of protein:
- TOP2A (PMID 24650156)

Interactions in context:
- thymoquinone inhibits the reaction [Lipopolysaccharides results in increased expression of ACTA2 protein] (PMID 31935363)
- thymoquinone inhibits the reaction [TGFB1 protein results in increased expression of ACTA2 protein] (PMID 27688165)
- [Benzo(a)pyrene co-treated with thymoquinone] results in increased expression of BAX mRNA (PMID 24289642)
- thymoquinone results in increased expression of and affects the localization of BAX protein (PMID 29981725)
- [Benzo(a)pyrene co-treated with thymoquinone] results in decreased expression of BCL2 mRNA (PMID 24289642)
- DDIT3 protein affects the reaction [thymoquinone results in decreased expression of BCL2 protein] (PMID 29981725)
- thymoquinone inhibits the reaction [Lipopolysaccharides results in increased expression of CASP1 protein] (PMID 31935363)
- 4-phenylbutyric acid inhibits the reaction [thymoquinone results in increased cleavage of CASP3 protein] (PMID 29981725)
- Acetylcysteine inhibits the reaction [thymoquinone results in increased cleavage of CASP3 protein] (PMID 34627931)
- Acetylcysteine inhibits the reaction [thymoquinone results in increased expression of CASP3 protein modified form] (PMID 31433961)
- benzyloxycarbonyl-valyl-alanyl-aspartic acid analog inhibits the reaction [thymoquinone results in increased activity of CASP3 protein] (PMID 29981725)
- DDIT3 protein affects the reaction [thymoquinone results in increased activity of and results in increased cleavage of CASP3 protein] (PMID 29981725)
- MAPK14 protein promotes the reaction [[[Temozolomide results in decreased susceptibility to Temozolomide] which affects the susceptibility to thymoquinone] which results in increased cleavage of CASP3 protein] (PMID 36176197)
- MAPK3 protein inhibits the reaction [thymoquinone results in increased expression of CASP3 protein modified form] (PMID 34173702)
- [Temozolomide results in decreased susceptibility to Temozolomide] inhibits the reaction [thymoquinone results in increased cleavage of CASP3 protein] (PMID 36176197)
- [Temozolomide results in decreased susceptibility to Temozolomide] promotes the reaction [thymoquinone results in increased cleavage of CASP3 protein] (PMID 36176197)
- [[Temozolomide results in decreased susceptibility to Temozolomide] which affects the susceptibility to thymoquinone] which results in increased cleavage of CASP3 protein (PMID 36176197)
- thymoquinone inhibits the reaction [Lipopolysaccharides results in increased expression of CASP3 protein] (PMID 31935363)
- thymoquinone results in increased activity of and results in increased cleavage of CASP3 protein (PMID 29981725)
- Acetylcysteine inhibits the reaction [thymoquinone results in increased cleavage of CASP7 protein] (PMID 34627931)
- Acetylcysteine inhibits the reaction [thymoquinone results in increased expression of CASP7 protein modified form] (PMID 31433961)
- Acetylcysteine inhibits the reaction [thymoquinone results in increased cleavage of CASP9 protein] (PMID 34627931)
- Acetylcysteine inhibits the reaction [thymoquinone results in increased expression of CASP9 protein modified form] (PMID 31433961)
- Acetylcysteine inhibits the reaction [thymoquinone results in decreased expression of CCND1 protein] (PMID 31433961, 34627931)
- [Benzo(a)pyrene co-treated with thymoquinone] results in decreased expression of CCND1 mRNA (PMID 24289642)
- Acetylcysteine inhibits the reaction [thymoquinone results in decreased expression of CCND2 protein] (PMID 34627931)
- Acetylcysteine inhibits the reaction [thymoquinone results in decreased expression of CCND3 protein] (PMID 34627931)
- thymoquinone inhibits the reaction [Lipopolysaccharides results in increased expression of CD14 protein] (PMID 31935363)
- CTNNB1 protein inhibits the reaction [thymoquinone results in increased expression of CDH1 protein] (PMID 32112862)
- Lithium Chloride inhibits the reaction [thymoquinone results in increased expression of CDH1 protein] (PMID 32112862)
- thymoquinone promotes the reaction [cordycepin results in increased expression of CDH1 protein] (PMID 35774120)
- XAV939 promotes the reaction [thymoquinone results in increased expression of CDH1 protein] (PMID 32112862)
- CTNNB1 protein inhibits the reaction [thymoquinone results in decreased expression of CDH2 protein] (PMID 32112862)
- Lithium Chloride inhibits the reaction [thymoquinone results in decreased expression of CDH2 protein] (PMID 32112862)
- thymoquinone promotes the reaction [cordycepin results in decreased expression of CDH2 protein] (PMID 35774120)
- XAV939 promotes the reaction [thymoquinone results in decreased expression of CDH2 protein] (PMID 32112862)
- [Benzo(a)pyrene co-treated with thymoquinone] results in increased expression of CDKN1A mRNA (PMID 24289642)
- [Benzo(a)pyrene co-treated with thymoquinone] results in decreased expression of CHUK mRNA (PMID 24289642)
- thymoquinone inhibits the reaction [TGFB1 protein results in increased expression of COL1A1 protein] (PMID 27688165)
- CTNNB1 protein inhibits the reaction [thymoquinone results in decreased expression of MMP2 protein] (PMID 32112862)
- CTNNB1 protein inhibits the reaction [thymoquinone results in decreased expression of VIM protein] (PMID 32112862)
- Lithium Chloride inhibits the reaction [thymoquinone results in decreased expression of and results in increased phosphorylation of CTNNB1 protein] (PMID 32112862)
- thymoquinone inhibits the reaction [benzyloxycarbonylleucyl-leucyl-leucine aldehyde results in decreased degradation of CTNNB1 protein] (PMID 32112862)
- thymoquinone results in decreased expression of and results in increased phosphorylation of and results in decreased activity of CTNNB1 protein (PMID 32112862)
- XAV939 promotes the reaction [thymoquinone results in decreased expression of and results in increased phosphorylation of CTNNB1 protein] (PMID 32112862)
- 4-phenylbutyric acid inhibits the reaction [thymoquinone results in increased expression of DDIT3 protein] (PMID 29981725)
- DDIT3 protein affects the reaction [thymoquinone results in increased cleavage of PARP1 protein] (PMID 29981725)
- Lithium Chloride inhibits the reaction [thymoquinone results in decreased phosphorylation of GSK3B protein] (PMID 32112862)
- XAV939 promotes the reaction [thymoquinone results in decreased phosphorylation of GSK3B protein] (PMID 32112862)
- 2-(4-morpholinyl)-8-phenyl-4H-1-benzopyran-4-one inhibits the reaction [thymoquinone results in increased expression of HMOX1 protein] (PMID 24355171)
- Acetylcysteine inhibits the reaction [thymoquinone results in increased expression of HMOX1 protein] (PMID 24355171)
- dorsomorphin inhibits the reaction [thymoquinone results in increased expression of HMOX1 protein] (PMID 24355171)
- [thymoquinone affects the localization of and results in increased activity of NFE2L2 protein] which results in increased expression of HMOX1 protein (PMID 24355171)
- 4-phenylbutyric acid inhibits the reaction [thymoquinone results in increased expression of HSPA5 protein] (PMID 29981725)
- [Benzo(a)pyrene co-treated with thymoquinone] results in decreased expression of IFNG protein (PMID 24289642)
- thymoquinone inhibits the reaction [Lipopolysaccharides results in increased expression of IL1B protein] (PMID 31935363)
- Acetylcysteine inhibits the reaction [thymoquinone results in decreased phosphorylation of JAK2 protein] (PMID 34627931)
- Anisomycin promotes the reaction [thymoquinone results in increased phosphorylation of MAPK1 protein] (PMID 34173702)
- MAPK3 protein inhibits the reaction [thymoquinone results in increased phosphorylation of MAPK1 protein] (PMID 34173702)
- [Temozolomide results in decreased susceptibility to Temozolomide] inhibits the reaction [thymoquinone results in increased phosphorylation of MAPK1 protein] (PMID 36176197)
- [Temozolomide results in decreased susceptibility to Temozolomide] promotes the reaction [[thymoquinone co-treated with SB 203580] results in increased phosphorylation of MAPK1 protein] (PMID 36176197)
- [Temozolomide results in decreased susceptibility to Temozolomide] promotes the reaction [thymoquinone results in increased phosphorylation of MAPK1 protein] (PMID 36176197)
- [thymoquinone co-treated with SB 203580] results in increased phosphorylation of MAPK1 protein (PMID 36176197)
- U 0126 inhibits the reaction [thymoquinone results in increased phosphorylation of MAPK1 protein] (PMID 34173702)
- MAPK14 protein promotes the reaction [[Temozolomide results in decreased susceptibility to Temozolomide] which affects the susceptibility to thymoquinone] (PMID 36176197)
- Anisomycin promotes the reaction [thymoquinone results in increased phosphorylation of MAPK3 protein] (PMID 34173702)
- MAPK3 protein inhibits the reaction [thymoquinone results in increased phosphorylation of MAPK3 protein] (PMID 34173702)
- MAPK3 protein promotes the reaction [[Temozolomide results in decreased susceptibility to Temozolomide] which affects the susceptibility to thymoquinone] (PMID 36176197)
- MAPK3 protein promotes the reaction [[[Temozolomide results in decreased susceptibility to Temozolomide] which affects the susceptibility to thymoquinone] which results in increased expression of MGMT protein] (PMID 36176197)
- MAPK3 protein results in decreased susceptibility to thymoquinone (PMID 34173702)
- [Temozolomide results in decreased susceptibility to Temozolomide] inhibits the reaction [thymoquinone results in increased phosphorylation of MAPK3 protein] (PMID 36176197)
- [Temozolomide results in decreased susceptibility to Temozolomide] promotes the reaction [[thymoquinone co-treated with SB 203580] results in increased phosphorylation of MAPK3 protein] (PMID 36176197)
- [Temozolomide results in decreased susceptibility to Temozolomide] promotes the reaction [thymoquinone results in increased phosphorylation of MAPK3 protein] (PMID 36176197)
- [thymoquinone co-treated with SB 203580] results in increased phosphorylation of MAPK3 protein (PMID 36176197)
- U 0126 inhibits the reaction [thymoquinone results in increased phosphorylation of MAPK3 protein] (PMID 34173702)
- [Temozolomide results in decreased susceptibility to Temozolomide] inhibits the reaction [thymoquinone results in decreased expression of MGMT protein] (PMID 36176197)
- [[Temozolomide results in decreased susceptibility to Temozolomide] which affects the susceptibility to thymoquinone] which results in increased expression of MGMT protein (PMID 36176197)
- thymoquinone inhibits the reaction [TGFB1 protein results in decreased expression of MMP13 protein] (PMID 27688165)
- pyrazolanthrone inhibits the reaction [thymoquinone results in decreased expression of MMP2 protein] (PMID 27060453)
- thymoquinone results in decreased expression of and results in decreased activity of MMP2 protein (PMID 27060453)
- pyrazolanthrone inhibits the reaction [thymoquinone results in decreased expression of MMP9 protein] (PMID 27060453)
- SB 203580 inhibits the reaction [thymoquinone results in decreased expression of MMP9 protein] (PMID 27060453)
- thymoquinone results in decreased expression of and results in decreased activity of MMP9 protein (PMID 27060453)
- 2-(4-morpholinyl)-8-phenyl-4H-1-benzopyran-4-one inhibits the reaction [thymoquinone affects the localization of and results in increased activity of NFE2L2 protein] (PMID 24355171)
- Acetylcysteine inhibits the reaction [thymoquinone affects the localization of and results in increased activity of NFE2L2 protein] (PMID 24355171)
- dorsomorphin inhibits the reaction [thymoquinone affects the localization of and results in increased activity of NFE2L2 protein] (PMID 24355171)
- thymoquinone affects the localization of and results in increased activity of NFE2L2 protein (PMID 24355171)
- [cordycepin co-treated with thymoquinone] results in decreased expression of NOTCH1 protein (PMID 35774120)
- 4-phenylbutyric acid inhibits the reaction [thymoquinone results in increased cleavage of PARP1 protein] (PMID 29981725)
- Acetylcysteine inhibits the reaction [thymoquinone results in increased cleavage of PARP1 protein] (PMID 34627931)
- Acetylcysteine inhibits the reaction [thymoquinone results in increased expression of PARP1 protein modified form] (PMID 31433961)
- benzyloxycarbonyl-valyl-alanyl-aspartic acid analog inhibits the reaction [thymoquinone results in increased activity of PARP1 protein] (PMID 29981725)
- PRKAA1 protein promotes the reaction [thymoquinone results in increased expression of PPARG protein] (PMID 27688165)
- thymoquinone inhibits the reaction [TGFB1 protein results in decreased expression of PPARG protein] (PMID 27688165)
- [thymoquinone co-treated with Diclofenac] results in decreased expression of PTGS1 protein (PMID 32220568)
- thymoquinone inhibits the reaction [TGFB1 protein results in decreased expression of SIRT1 protein] (PMID 27688165)
- pyrazolanthrone inhibits the reaction [thymoquinone results in decreased expression of SNAI1 protein] (PMID 27060453)
- SB 203580 inhibits the reaction [thymoquinone results in decreased expression of SNAI1 protein] (PMID 27060453)
- thymoquinone promotes the reaction [cordycepin results in decreased expression of SNAI1 protein] (PMID 35774120)
- thymoquinone promotes the reaction [cordycepin results in decreased expression of SNAI2 protein] (PMID 35774120)
- Acetylcysteine inhibits the reaction [thymoquinone results in decreased phosphorylation of SRC protein] (PMID 31433961)
- Acetylcysteine inhibits the reaction [thymoquinone results in decreased phosphorylation of and results in decreased activity of STAT3 protein] (PMID 31433961)
- Acetylcysteine inhibits the reaction [thymoquinone results in decreased phosphorylation of STAT3 protein] (PMID 34627931)
- thymoquinone results in decreased phosphorylation of and results in decreased activity of STAT3 protein (PMID 31433961)
- thymoquinone inhibits the reaction [TGFB1 protein results in decreased phosphorylation of STK11 protein] (PMID 27688165)
- thymoquinone inhibits the reaction [TGFB1 protein results in increased expression of TIMP1 protein] (PMID 27688165)
- pyrazolanthrone inhibits the reaction [thymoquinone results in increased expression of TIMP1 protein] (PMID 27060453)
- SB 203580 inhibits the reaction [thymoquinone results in increased expression of TIMP1 protein] (PMID 27060453)
- thymoquinone inhibits the reaction [Lipopolysaccharides results in increased expression of TIMP1 protein] (PMID 31935363)
- pyrazolanthrone inhibits the reaction [thymoquinone results in increased expression of TIMP2 protein] (PMID 27060453)
- SB 203580 inhibits the reaction [thymoquinone results in increased expression of TIMP2 protein] (PMID 27060453)
- thymoquinone inhibits the reaction [Lipopolysaccharides results in increased expression of TLR4 protein] (PMID 31935363)
- [Benzo(a)pyrene co-treated with thymoquinone] results in increased expression of TNFRSF10A mRNA (PMID 24289642)
- [Benzo(a)pyrene co-treated with thymoquinone] results in increased expression of TNFRSF10B mRNA (PMID 24289642)
- thymoquinone inhibits the reaction [Lipopolysaccharides results in increased expression of TNFRSF25 protein] (PMID 31935363)
- Acetylcysteine inhibits the reaction [thymoquinone results in increased expression of TP53 protein] (PMID 31433961)
- pyrazolanthrone inhibits the reaction [thymoquinone results in decreased expression of TWIST1 protein] (PMID 27060453)
- SB 203580 inhibits the reaction [thymoquinone results in decreased expression of TWIST1 protein] (PMID 27060453)
- thymoquinone promotes the reaction [cordycepin results in decreased expression of TWIST1 protein] (PMID 35774120)
